Exosomes: mediators regulating the phenotypic transition of vascular smooth muscle cells in atherosclerosis
Exosomes: mediators regulating the phenotypic transition of vascular smooth muscle cells in atherosclerosis. Jiali Yao, et al. Cell Commun Signal. 2022;20:153. PMC9555104, F3

Macrophage-derived exosomal miR-155-5p and miR-221-5p promote EC proliferation to help vascular angiogenesis. EC-derived exosomal circRNA007793 inhibits miR-622 to promote cell aging. LINC01005 promotes proliferation and migration of VSMCs by regulating the miR-128-3p/KLF4 axis, while ACE2 down-regulates the activated NF-kappaB pathway to inhibit this process. Notch3 promotes the aging of VSMCs to ease vasosclerosis through the mTOR signaling pathway. VSMC-derived exosomal miR-155 inhibits EC proliferation to prevent damage to the vascular endothelium

Automatic matches of the figure's words to Homo sapiens gene names (unchecked): C5, C6, C7, C8A, C8B, C8G, C9, ACE2, NOTCH1, NOTCH2, NOTCH3, NOTCH4, MIR155, AKT1, AKT2, AKT3, EPHB2, MAPK1, MAPK3, NFKB1, MIR622
